FabR regulon
Moritella sp. PE36, RegPrecise 3

Biological process: Fatty acid biosynthesis
Effector: Unsaturated acyl-ACP; Unsaturated acyl-CoA
Regulator family: TetR
Regulator locus tag: PE36_23812
Regulog: FabR - Psychromonadaceae/Aeromonadales
Regulator type: Transcription factor
Regulation mode: repressor
Size: 9 genes in 7 operons
Method: comparative genomics reconstruction; positions are relative to the first gene's start codon

Regulated operons:
Operon OLE1
  Site: AGCTTACACTTGTGCGCT at -60 (score 5.8)
  OLE1 (PE36_01362): Fatty acid desaturase (EC 1.14.19.1)
Operon hyIII
  Site: AGCGTACACTTGTACGCT at -51 (score 6.4)
  hyIII (PE36_03571): COG1272: Predicted membrane protein hemolysin III homolog
Operon fabA
  Site: GGCGTACAGATGTACGCT at -49 (score 6)
  fabA (PE36_11777): 3-hydroxydecanoyl-[acyl-carrier-protein] dehydratase (EC 4.2.1.60)
Operon lcfH
  Site: GGCTTACAAGTGTAAGCC at -56 (score 5.6)
  lcfH (PE36_22265): putative long-chain-fatty-acid--CoA ligase
Operon pfaA-pfaB
  Site: AGAGTACACTTGTACGCT at -101 (score 5.8)
  pfaA (PE36_12337): omega-3 polyunsaturated fatty acid synthase subunit, PfaA
  pfaB (PE36_12332): omega-3 polyunsaturated fatty acid synthase subunit, PfaB
Operon desC-desB
  Site: AGTGTACACGTGTAAGCT at -45 (score 5.9)
  desC (PE36_07177): Flavodoxin reductases (ferredoxin-NADPH reductases) family 1
  desB (PE36_07172): Acyl-CoA delta-9-desaturase, DesB
Operon plsC
  Site: AGCTAACGCTTGTACACT at -64 (score 5)
  plsC (PE36_00604): 1-acyl-sn-glycerol-3-phosphate acyltransferase (EC 2.3.1.51)
